MNXR184584: reaction in the MetaNetX namespace

Reaction: H(+) + ADP + p-his-tRNAS = ATP + Pre-tRNA-3-prime-half-molecules
Mass and charge balanced.
Compounds:
- H(+) (MNXM1; mnx:PROTON), H, charge 1, SMILES [H+]
- ADP (MNXM40333; chebi:456216), C10H12N5O10P2, charge -3, SMILES NC1=NC=NC2=C1N=CN2[C@@H]1O[C@H](COP(=O)([O-])OP(=O)([O-])[O-])[C@@H](O)[C@H]1O
- p-his-tRNAS (MNXM727581; seedM:cpd28526), C5H7O10P2*2, charge -3, SMILES [*]OP(=O)([O-])O[C@H]1[C@@H](O)[C@H]([*])O[C@@H]1COP(=O)([O-])[O-]
- ATP (MNXM3; chebi:30616), C10H12N5O13P3, charge -4, SMILES NC1=NC=NC2=C1N=CN2[C@@H]1O[C@H](COP(=O)([O-])OP(=O)([O-])OP(=O)([O-])[O-])[C@@H](O)[C@H]1O
- Pre-tRNA-3-prime-half-molecules (MNXM729273; seedM:cpd27911), C5H8O7P*2, charge -1, SMILES [*]OP(=O)([O-])O[C@H]1[C@@H](O)[C@H]([*])O[C@@H]1CO

The same reaction in each source database:
- ModelSEED rxn42393: ATP + Pre-tRNA-3-prime-half-molecules = ADP + H+ + p-his-tRNAS
